Musashi2 (Msi2) gene is a major factor in normal hematopoietic and leukemia stem cells
Signaling pathways involved in chronic myeloid leukemia pathogenesis: The importance of targeting Musashi2-Numb signaling to eradicate leukemia stem cells. Foruzan Moradi, et al. Iran J Basic Med Sci. 2019 Jun;22(6):581-589. PMC6570743, F2

The Musashi2 (Msi2) gene is a major factor in normal hematopoietic and leukemia stem cells. (A) The elevated level of Msi2 leads to the downregulation of the cell-fate determinant, Numb gene, which probably relates to other signaling pathways like Hedgehog and Notch. Numb may decrease the number of Leukemia stem cells via ITCH factor. ITCH ubiquitinates Notch intracellular domain (NICD) and GLi that are respectively the component of Notch and Hedgehog pathways. It is worth noting that Hedgehog and Notch pathways are important pathways that play significant roles in the self-renewal of resistant cancer stem cells. (B) The continued suppression of Numb gene is required to maintain the blast crisis in CML. While the increasing of Numb expression or the inhibition of Msi2 expression might lead to inhibition of the Notch signaling pathway. Therefore, the CML blastic phase is suppressed. This figure was drawn by the writer to summarize the pathways involved in cell fate

Text mining of the figure suggests these Homo sapiens genes: NOTCH2, NUMB, NOTCH1, CD48, GLI1, NOTCH4, NOTCH3, DHH, SHH, IHH
